Left side:
- asperaculane E [asperaculane E(1−)]: CHEBI:155909; formula C15H21O3, charge -1; SMILES CC1=CC[C@@H]2/C(=C(\C)C(=O)[O-])CC[C@@]2(C)[C@@H](O)C1
- 2 x reduced [NADPH--hemoprotein reductase]: GENERIC:11964; reactive part FMNH2 (CHEBI:57618)
- 2 x O2 [dioxygen]: CHEBI:15379; formula O2, charge 0; SMILES O=O
Right side:
- aculene D: CHEBI:155910; formula C14H20O2, charge 0; SMILES CCC1=CC(=O)[C@]2(C)[C@@H]1CC=C(C)C[C@@H]2O
- CO2 [carbon dioxide]: CHEBI:16526; formula CO2, charge 0; SMILES O=C=O
- H(+) [hydron]: CHEBI:15378; formula H, charge 1; SMILES [H+]
- 2 x oxidized [NADPH--hemoprotein reductase]: GENERIC:11965; reactive part FMN (CHEBI:58210)
- 3 x H2O [water]: CHEBI:15377; formula H2O, charge 0; SMILES O
Reaction SMILES (left to right): [H][C@]12CC=C(C)C[C@H](O)[C@]1(C)CC/C2=C(/C)C(=O)[O-].CC1=C(C)C=C2C(=C1)NC1=C(NC(=O)NC1=O)N2C[C@H](O)[C@H](O)[C@H](O)COP(=O)([O-])[O-].CC1=C(C)C=C2C(=C1)NC1=C(NC(=O)NC1=O)N2C[C@H](O)[C@H](O)[C@H](O)COP(=O)([O-])[O-].O=O.O=O>>[H][C@]12CC=C(C)C[C@H](O)[C@]1(C)C(=O)C=C2CC.CC1=C(C)C=C2C(=C1)/N=C1/C(=O)[N-]C(=O)N=C1N2C[C@H](O)[C@H](O)[C@H](O)COP(=O)([O-])[O-].CC1=C(C)C=C2C(=C1)/N=C1/C(=O)[N-]C(=O)N=C1N2C[C@H](O)[C@H](O)[C@H](O)COP(=O)([O-])[O-].O=C=O.[H]O[H].[H]O[H].[H]O[H].[H+]
Status: approved, chemically balanced.

Enzymes curated in Swiss-Prot (1 proteins, 1 organisms):
- Aspergillus aculeatus (strain ATCC 16872 / CBS 172.66 / WB 5094): aneG, Cytochrome P450 monooxygenase aneG (A0A1L9WUV2; physiological direction left-to-right; experimental; PMID:31618514)

Literature: PMID:31618514

These participants make up RHEA:65084: asperaculane E + 2 reduced [NADPH--hemoprotein reductase] + 2 O2 = aculene D + 2 oxidized [NADPH--hemoprotein reductase] + CO2 + 3 H2O + H(+)
Comment: Multi-step reaction: RHEA:65088 + RHEA:65092
